Cyclofenil
Homo sapiens, Comparative Toxicogenomics Database, MeSH D003506

Cyclofenil results in decreased activity of protein:
- CYP1A1, CYP1B1 (PMID 33814510)
- SLC2A1 (PMID 14642735)

Interactions in context:
- Cyclofenil inhibits the reaction [SLC2A1 protein affects the transport of Glucose] (PMID 14642735)
